Dehydrogriseofulvin (cpd20099) in ModelSEED biochemistry

formula C17H15ClO6, charge 0, mass 350.0; SMILES COC1=CC(=O)C=C(C)[C@]12Oc1c(Cl)c(OC)cc(OC)c1C2=O; InChIKey ISLYVROQSJYFAZ-KRWDZBQOSA-N

KEGG C18838; MetaCyc CPD-17793

Formed in:
- S-Adenosyl-L-methionine + desmethyl-dehydro-griseofulvin <=> S-Adenosyl-homocysteine + H+ + Dehydrogriseofulvin (rxn40938)
Consumed in:
- NADPH + H+ + Dehydrogriseofulvin <=> NADP + Griseofulvin (rxn43658)